preQ1-II regulon
Streptococcus mutans UA159, RegPrecise 3

Biological process: Queuosine biosynthesis
Effector: Pre-queuosine
Regulator family: RF01054
Regulog: preQ1-II - Streptococcaceae
Regulator type: RNA regulatory element
Size: 1 genes in 1 operons
Method: comparative genomics reconstruction; positions are relative to the first gene's start codon

Regulated operons:
Operon queT
  Element: ATATGCTATACTGGA... at -95 (score 95.4)
  queT (SMU.1545c): Substrate-specific component QueT (COG4708) of predicted queuosine-regulated ECF transporter
